# Diisobutylaminobenzoyloxypropyl theophylline (JAN)
KEGG drug D09806

[Properties]
  Formula: C25H35N5O4
  Exact mass: 469.2689
  Mol weight: 469.58

[Efficacy]
  Vasodilator

[Comment]
  Xanthine derivative

[Cross-references]
  CAS: 102367-57-7
  PubChem: 124490546
  LigandBox: D09806
